Anp32b (MGI:MGI:1914878)
GO-CAM causal activity model. Organism: Mus musculus.

Annotated activities:
- Anp32b acts causally upstream of or within vasculature development (results in development of urorectal septum) [PMID 21636789]
- Anp32b acts causally upstream of or within G1/S transition of mitotic cell cycle [PMID 11162633]
- Anp32b acts causally upstream of or within vasculature development (results in development of inferior thyroid artery) [PMID 21636789]
- Anp32b acts causally upstream of or within roof of mouth development (results in development of secondary palate) [PMID 21636789]
- Anp32b acts causally upstream of or within ventricular system development (results in development of brain ventricular layer) [PMID 21636789]
- Anp32b acts causally upstream of or within vasculature development (results in development of anterior naris epithelium) [PMID 21636789]
- Anp32b acts causally upstream of or within inner ear development (results in development of vitreous humour) [PMID 21636789]
Other statements:
- Anp32b (located in nucleus (part of epithelial cell)) [PMID 14703996]
- Anp32b (located in nucleus (part of mesenchymal stem cell)) [PMID 14703996]
- Anp32b (located in nucleus) [PMID 10716735]